Pathway: L-isoleucine biosynthesis
Organism: Aeromonas hydrophila subsp. hydrophila (strain ATCC 7966 / DSM 30187 / BCRC 13018 / CCUG 14551 / JCM 1027 / KCTC 2358 / NCIMB 9240 / NCTC 8049)

Class: Amino-acid biosynthesis

Sub-pathway: L-isoleucine from 2-oxobutanoate
Step 2 of 4: Ketol-acid reductoisomerase (NADP(+)), gene ilvC (AHA_0153), UniProt A0KEM1, EC 1.1.1.86
  (2R)-2,3-dihydroxy-3-methylbutanoate + NADP(+) = (2S)-2-acetolactate + NADPH + H(+) [RHEA:22068]
  (2R,3R)-2,3-dihydroxy-3-methylpentanoate + NADP(+) = (S)-2-ethyl-2-hydroxy-3-oxobutanoate + NADPH + H(+) [RHEA:13493]
  Cofactors: Mg(2+)
  Evidence for the pathway: by sequence model
Step 3 of 4: Dihydroxy-acid dehydratase, gene ilvD (AHA_4202), UniProt A0KQS4, EC 4.2.1.9
  (2R)-2,3-dihydroxy-3-methylbutanoate => 3-methyl-2-oxobutanoate + H2O [RHEA:24809]
  (2R,3R)-2,3-dihydroxy-3-methylpentanoate => (S)-3-methyl-2-oxopentanoate + H2O [RHEA:27694]
  Cofactors: [2Fe-2S] cluster, Mg(2+)
  Evidence for the pathway: by sequence model
